Kinetic measurements of one enzymatic reaction
Methanocaldococcus jannaschii: enzyme, sepS (Q59054). Source: Aminoacylation of tRNA with phosphoserine for synthesis of cysteinyl-tRNA(Cys) (PMID 18425141).
  - forward direction

Reaction: tRNA(Cys) + SepRS <-> Enzyme-ligand complex (SABIO-RK)